D-Arabinono-1,4-lactone (cpd00496) in ModelSEED biochemistry

formula C5H8O5, charge 0, mass 148.0; SMILES O=C1O[C@H](CO)[C@@H](O)[C@@H]1O; InChIKey CUOKHACJLGPRHD-JJYYJPOSSA-N

Synonyms: (3S,4S,5R)-3,4-dihydroxy-5-(hydroxymethyl)oxolan-2-one; 1,4-D-Arabinonolactone; D-Arabinonic acid, gamma-lactone; D-Arabonolactone; D-arabino-1,4-lactone

KEGG C00652; MetaCyc CPD-356; ChEBI 16292; BiGG Dara14lac

Formed in:
- NAD + D-Arabinose <=> NADH + H+ + D-Arabinono-1,4-lactone (rxn01149, EC 1.1.1.116, 1.1.1.117)
- NADP + D-Arabinose <=> NADPH + H+ + D-Arabinono-1,4-lactone (rxn01150, EC 1.1.1.117)
- D-ARABINOSE + NAD-P-OR-NOP <=> H+ + D-Arabinono-1,4-lactone + NADH-P-OR-NOP (rxn16854, EC 1.1.1.117)
- NAD + D-ARABINOSE <=> NADH + H+ + D-Arabinono-1,4-lactone (rxn19367, EC 1.1.1.116)
- NADP + D-ARABINOSE <=> NADPH + H+ + D-Arabinono-1,4-lactone (rxn25140, EC 1.1.1.117)
- NADP + beta-D-arabinofuranose <=> NADPH + H+ + D-Arabinono-1,4-lactone (rxn35583, EC 1.1.1.117)
- NAD + beta-D-arabinofuranose <=> NADH + H+ + D-Arabinono-1,4-lactone (rxn35584, EC 1.1.1.117)
- NADP + alpha-D-arabinofuranose <=> NADPH + H+ + D-Arabinono-1,4-lactone (rxn35585, EC 1.1.1.117)
- NAD + alpha-D-arabinofuranose <=> NADH + H+ + D-Arabinono-1,4-lactone (rxn35586, EC 1.1.1.117)
- NADP + alpha-D-arabinopyranose <=> NADPH + H+ + D-Arabinono-1,4-lactone (rxn35587, EC 1.1.1.117)
- NAD + alpha-D-arabinopyranose <=> NADH + H+ + D-Arabinono-1,4-lactone (rxn35588, EC 1.1.1.117)
- NADP + beta-D-arabinopyranose <=> NADPH + H+ + D-Arabinono-1,4-lactone (rxn35589, EC 1.1.1.117)
- NAD + beta-D-arabinopyranose <=> NADH + H+ + D-Arabinono-1,4-lactone (rxn35590, EC 1.1.1.117)
- NAD + D-arabinofuranose <=> NADH + H+ + D-Arabinono-1,4-lactone (rxn40775, EC 1.1.1.116)
- NAD-P-OR-NOP + D-arabinofuranose <=> H+ + D-Arabinono-1,4-lactone + NADH-P-OR-NOP (rxn44521, EC 1.1.1.117)
- NADP + D-arabinofuranose <=> NADPH + H+ + D-Arabinono-1,4-lactone (rxn46027)
Consumed in:
- H2O + D-Arabinono-1,4-lactone => H+ + D-Arabinonate (rxn01959, EC 3.1.1.30)
- O2 + D-Arabinono-1,4-lactone => H2O2 + H+ + D-erythro-Ascorbate (rxn01960)
- O2 + D-Arabinono-1,4-lactone => H2O2 + H+ + Dehydro-D-arabinono-1,4-lactone (rxn11561, EC 1.1.3.37)